Hypothetic model of OME on colon cancer cells
Origanum majorana Ethanolic Extract Promotes Colorectal Cancer Cell Death by Triggering Abortive Autophagy and Activation of the Extrinsic Apoptotic Pathway. Nehla Benhalilou, et al. Front Oncol. 2019;9:795. PMC6712482, F11
